PNMT (Homo sapiens): relations recorded in Comparative Toxicogenomics Database

PNMT is affected by Nicotine [PMID 1970506, 17498763]; all-trans-retinoic acid [PMID 23724009]; benzo[a]pyrene [PMID 27901495, 35870112]; bortezomib [PMID 20977926]; cisplatin [PMID 21791302]; dexamethasone [PMID 1970506, 25136773]; formaldehyde [PMID 27905399]; panobinostat [PMID 21791302]; phenobarbital [PMID 19084549]; triclosan [PMID 30510588]; valproic acid [PMID 29154799].